Estrogens and growth factor signaling in breast cancer
Effects of psoralens as anti-tumoral agents in breast cancer cells. Maria Luisa Panno, et al. World J Clin Oncol. 2014 Aug 10;5(3):348-358. PMC4127606, Figure 2

Estrogens and growth factor signaling in breast cancer. Mitogenic signals from estrogens and growth factors activate PI3K/AKT-Ras-Erk pathway to target estrogen receptor (ER). The phosphorylation cascade promotes ER activation. The receptor is recruited to a transcription factor (TF) that binds to responsive elements on DNA for the corresponding transcriptional responses. Antagonistic actions of tamoxifen on ER are shown. Psoralens may act by inhibiting aromatase enzyme, metalloproteinases (MMPs) and CYP enzymes. They address antagonistic effects on PI3K/AKT survival signals and apoptotic response with the involvement of p53 and p21 waf. Estrogens also bind the GPER, a member of the seven-transmembrane G protein-coupled receptor family, to trigger proliferative responses.
